4-hydroxy-1-(3-pyridyl)-1-butanone
Homo sapiens, Comparative Toxicogenomics Database, MeSH C482281

Interactions in context:
- CYP2A13 protein results in increased abundance of 4-hydroxy-1-(3-pyridyl)-1-butanone (PMID 27567546)
- [CYP2A13 protein results in increased metabolism of 4-(N-methyl-N-nitrosamino)-1-(3-pyridyl)-1-butanone] which results in increased abundance of 4-hydroxy-1-(3-pyridyl)-1-butanone (PMID 27567546)
- [CYP2A13 protein results in increased metabolism of N'-nitrosonornicotine] which results in increased abundance of 4-hydroxy-1-(3-pyridyl)-1-butanone (PMID 27567546)
- Nicotine inhibits the reaction [[CYP2A13 protein results in increased metabolism of N'-nitrosonornicotine] which results in increased abundance of 4-hydroxy-1-(3-pyridyl)-1-butanone] (PMID 27567546)
- N'-nitrosoanabasine inhibits the reaction [[CYP2A13 protein results in increased metabolism of N'-nitrosonornicotine] which results in increased abundance of 4-hydroxy-1-(3-pyridyl)-1-butanone] (PMID 27567546)
- N'-nitrosoanatabine inhibits the reaction [[CYP2A13 protein results in increased metabolism of N'-nitrosonornicotine] which results in increased abundance of 4-hydroxy-1-(3-pyridyl)-1-butanone] (PMID 27567546)
